CLDN24 (claudin 24)
Homo sapiens, OmniPath curated transcription factor targets

Targets, with the resources that list them (1):
- GATA4 (GATA binding protein 4): KEGG
